trimethyloxamine
Rattus norvegicus, Comparative Toxicogenomics Database, MeSH C005855

Interactions in context:
- trimethyloxamine promotes the reaction [rimabotulinumtoxinB results in increased cleavage of VAMP2 protein modified form] (PMID 27032463)

Effects on cell and tissue processes:
- [Selenium deficiency affects amine metabolic process] which results in increased abundance of trimethyloxamine, in Heart (PMID 38796086)
- [5-hydroxypyrazinoic acid affects choline metabolic process] which results in increased abundance of trimethyloxamine, in Serum (PMID 28425350)
- [Pyrazinamide affects choline metabolic process] which results in increased abundance of trimethyloxamine, in Serum (PMID 28425350)
- [furan affects water homeostasis] which results in increased abundance of trimethyloxamine, in Liver (PMID 27402187)
